SynGO synapse annotation of Ralbp1
GO-CAM causal activity model. Organism: Rattus norvegicus.
Rationale: Activation of NMDAR causes activation of RalA which in turn binds and translocates RalBP1 to dendritic spines. This causes endocytosis of the GluR2 subunit of the AMPAR complex and subsequent LTD state. RalBP1-/- mice show impaired NMDAR-dependent LTD at CA1 synapses.. Experimental description: Cultured hippocampal neurons were prepared from embryonic day 18 rat brain. A mouse ES cell line (RRC077, strain 129/Ola) trapped in the RalBP1 gene was provided by Baygenomics. The gene-trap cassette (pGT1lxf) was integrated into a site 15 bp downstream of the 5' end of the intron 3. The ES cells were injected into blastocysts (C57BL/6J) to generate chimera.
Gene products: Ralbp1

Annotated activities:
1. activity of Ralbp1 [PMID 19823667]
   part of: regulation of postsynaptic membrane neurotransmitter receptor levels (occurs in hippocampal formation) [PMID 19823667]

2. activity of Ralbp1 [PMID 19823667]
   part of: regulation of postsynaptic membrane neurotransmitter receptor levels (occurs in Schaffer collateral - CA1 synapse) [PMID 19823667]